LPS lipid A biosynthesis in Alkaliphilus oremlandii (strain OhILAs) (Clostridium oremlandii (strain OhILAs))

Class: Bacterial outer membrane biogenesis

Member: Bifunctional protein GlmU, gene glmU (Clos_2646), UniProt A8MK45, EC 2.7.7.23, 2.3.1.157
  alpha-D-glucosamine 1-phosphate + acetyl-CoA = N-acetyl-alpha-D-glucosamine 1-phosphate + CoA + H(+) [RHEA:13725]
  N-acetyl-alpha-D-glucosamine 1-phosphate + UTP + H(+) = UDP-N-acetyl-alpha-D-glucosamine + diphosphate [RHEA:13509]
  Cofactors: Mg(2+)
  Location: Cytoplasm
  Evidence for the pathway: by sequence model
